Organism: Neisseria meningitidis serogroup C / serotype 2a (strain ATCC 700532 / DSM 15464 / FAM18)

Sub-pathway: GMP from XMP (L-Gln route)
Step 1 of 1: GMP synthase [glutamine-hydrolyzing], gene guaA (NMC0303), UniProt A1KRY5, EC 6.3.5.2
  XMP + L-glutamine + ATP + H2O = GMP + L-glutamate + AMP + diphosphate + 2 H(+) [RHEA:11680]
  Evidence for the pathway: by sequence model

Pathway: GMP biosynthesis (purine metabolism) in Neisseria meningitidis serogroup C / serotype 2a (strain ATCC 700532 / DSM 15464 / FAM18).
